Reaction: dTDP-beta-L-rhamnose + Lipopolysaccharides = dTDP + CPD0-944
Not balanced or not checked.
Compounds:
- dTDP-beta-L-rhamnose (MNXM1106112; chebi:57510), C16H24N2O15P2, charge -2, SMILES CC1=CN([C@H]2C[C@H](O)[C@@H](COP(=O)([O-])OP(=O)([O-])O[C@H]3O[C@@H](C)[C@H](O)[C@@H](O)[C@H]3O)O2)C(=O)NC1=O
- Lipopolysaccharides (MNXM738754; seedM:cpd27415), C162H281N2O89P4*, charge -10, SMILES [*]O[C@H]1[C@H](O)[C@@H](O)[C@@H](O[C@H]2[C@@H](O[C@@H]3[C@@H](O)[C@@H](O[C@@H]4[C@H](O)[C@H](O[C@@H]5[C@H](O)[C@@H](O[C@H]6[C@@H]([C@H](O)CO)O[C@@](OC[C@H]7O[C@@H](OC[C@H]8O[C@H](OP(=O)([O-])[O-])[C@H](NC(=O)C[C@H](O)CCCCCCCCCCC)[C@@H](OC(=O)C[C@H](O)CCCCCCCCCCC)[C@@H]8O)[C@H](NC(=O)C[C@@H](CCCCCCCCCCC)OC(=O)CCCCCCCCCCC)[C@@H](OC(=O)C[C@@H](CCCCCCCCCCC)OC(=O)CCCCCCCCCCCCC)[C@@H]7OP(=O)([O-])[O-])(C(=O)[O-])C[C@H]6O[C@]6(C(=O)[O-])C[C@@H](O)[C@@H](O)[C@@H]([C@H](O)CO)O6)O[C@H]([C@@H](O)CO)[C@H]5OP(=O)([O-])[O-])O[C@H]([C@H](O)CO[C@H]5O[C@H]([C@@H](O)CO)[C@@H](O)[C@H](O)[C@@H]5O)[C@H]4OP(=O)([O-])[O-])O[C@H](CO[C@H]4O[C@H](CO)[C@H](O)[C@H](O)[C@H]4O)[C@H]3O)O[C@H](CO)[C@@H](O)[C@@H]2O)O[C@@H]1CO[C@H]1OC([C@@H](O)CO)[C@@H](O)[C@H](O)[C@@H]1O
- dTDP (MNXM152; chebi:58369), C10H13N2O11P2, charge -3, SMILES CC1=CN([C@H]2C[C@H](O)[C@@H](COP(=O)([O-])OP(=O)([O-])[O-])O2)C(=O)NC1=O
- CPD0-944 (MNXM736175; seedM:cpd26547), C6H11O5*, charge 0, SMILES [*]O[C@H]1O[C@@H](C)[C@H](O)[C@@H](O)[C@H]1O

The same reaction in each source database:
- ModelSEED: dTDP-rhamnose + Lipopolysaccharides = dTDP + CPD0-944

Names: RXN0-5129.c; RXN0-5129.p

Source identifiers: ModelSEED rxn26121, ModelSEED rxn28667
MetaNetX MNXR177680
